# Gliquidone Action Pathway (SMP0126143)

Organism: Homo sapiens
Category: Metabolite Pathway / Drug Action

## Summary
Gliquidone is an anti-diabetic sulfonylurea drug used in the management of diabetes mellitus type 2. In patients with diabetes mellitus, there is a deficiency or absence of insulin. The mechanism of action of gliquidone in lowering blood glucose is by stimulating the release of insulin from pancreatic beta cells, and increasing the sensitivity of peripheral tissues to insulin. Gliquidone binds and inhibits the ATP-sensitive potassium channel receptors ( ATP-binding cassette sub-family C member 8) on the pancreatic cell surface, reducing potassium conductance and causing the depolarization of the membrane. In consequence, the depolarization stimulates the calcium ion influx through voltage-sensitive calcium channels. This action increases the intracellular calcium ion concentration and then induces the secretion of insulin (by exocytosis). The ATP-sensitive potassium channel is a hetero-octameric protein. This channel has 2 different subunits. This drug, gliquidone inhibits both the sulfonylurea receptor (SUR) and the second one which is the inwardly rectifying K+ channel (kir6.x). This last interaction is very weak. Gliquidone is administered as an oral tablet.

## Proteins
ATP-binding cassette sub-family C member 8 (ABCC8, Q09428); Voltage-dependent P/Q-type calcium channel subunit alpha-1A (CACNA1A, O00555); Voltage-dependent L-type calcium channel subunit beta-1 (CACNB1, Q02641); Voltage-dependent calcium channel subunit alpha-2/delta-2 (CACNA2D2, Q9NY47); Solute carrier family 2, facilitated glucose transporter member 2 (SLC2A2, P11168); Insulin (INS, P01308)

## Compounds and other labels in the diagram
Adenosine triphosphate; Calcium; Conformational Change; D-Glucose; Gliquidone; Glucose; Insulin; Potassium

## References
PMID 29126136, PMID 11078468, PMID 11078469, PMID 11484080, PMID 11574406, PMID 12475777, PMID 9015372, PMID 12670661, PMID 21671119, PMID 16554811, PMID 7716548, PMID 11176968, PMID 10049321, PMID 8898206, PMID 1385409, PMID 1309651, PMID 7916667, PMID 9880589, PMID 10766861, PMID 10762